(20alphaS)-19,20--dihydrovomilenine (cpd45911) in ModelSEED biochemistry

formula C21H24N2O3, charge 0, mass 352.432; SMILES CC[C@@H]1[C@@H](O)N2[C@H]3C[C@H]1C1[C@@H](OC(C)=O)C4(C[C@@H]12)C3=Nc1ccccc14; InChIKey HQZUCSQUBHQEDH-BNQGZTJBSA-N

MetaCyc CPD-21573

Formed in:
- NADP + 17-O-Acetylnorajmaline <=> NADPH + H+ + (20alphaS)-19,20--dihydrovomilenine (rxn57205)
Consumed in:
- NADP + (20alphaS)-19,20--dihydrovomilenine <=> NADPH + H+ + Vomilenine (rxn60157)